GBF1 regulon
Arabidopsis thaliana, AGRIS AtRegNet

Regulator gene: AT4G36730, G-box binding factor 1

Targets (1):
- MYB46 (AT5G12870), myb domain protein 46: direct, Taylor-Teeples et al. 2014, PMID 25533953
